A biochemical reaction

Equation
Uracil + Reduced FMN + Oxygen + NADH <=> Ureidoacrylate + H2O + FMN + NAD+ + H+

Compounds
* H2O (C00001, H2O)
* NAD+ (C00003, C21H28N7O14P2)
* NADH (C00004, C21H29N7O14P2)
* Oxygen (C00007, O2)
* FMN (C00061, C17H21N4O9P)
* H+ (C00080, H)
* Uracil (C00106, C4H4N2O2)
* Reduced FMN (C01847, C17H23N4O9P)
* Ureidoacrylate (C20254, C4H6N2O3)

Substrate-product pairs
* Uracil / Ureidoacrylate (RC03557)

The reaction described above: uracil,FMNH2:oxygen oxidoreductase (uracil hydroxylating, ring-opening)
KEGG reaction R12544

Enzymes
* pyrimidine oxygenase (EC 1.14.99.46)

Comment
* three-step reaction (see R12756+R12545+R12539)
